MNXR148665: alpha-N-peptidyl-L-glutamine amidohydrolase

Reaction: H(+) + alpha-N-Peptidyl-L-glutamine + H2O = alpha-N-Peptidyl-L-glutamate + NH4(+)
Mass and charge balanced.
EC numbers: 3.5.1.43 (peptidyl-glutaminase)

The same reaction in each source database:
- KEGG R04341 (alpha-N-peptidyl-L-glutamine amidohydrolase): alpha-N-Peptidyl-L-glutamine + H2O <=> alpha-N-Peptidyl-L-glutamate + Ammonia
